RHEA:77963: dolasta-1(15),8-diene synthase

Enzyme classification: EC 4.2.3.214, dolasta-1(15),8-diene synthase
Equation: (2E,6E,10E)-geranylgeranyl diphosphate = (5R,12R,14S)-dolasta-1(15),8-diene + diphosphate
Left side:
- (2E,6E,10E)-geranylgeranyl diphosphate [2-trans,6-trans,10-trans-geranylgeranyl diphosphate(3−)]: CHEBI:58756; formula C20H33O7P2, charge -3; SMILES CC(C)=CCC/C(C)=C/CC/C(C)=C/CC/C(C)=C/COP(=O)([O-])OP(=O)([O-])[O-]
Right side:
- (5R,12R,14S)-dolasta-1(15),8-diene: CHEBI:192990; formula C20H32, charge 0; SMILES C=C1CCC[C@]2(C)CCC3=C(C(C)C)CC[C@]3(C)C[C@@H]12
- diphosphate [diphosphate(3−)]: CHEBI:33019; formula HO7P2, charge -3; SMILES O=P([O-])([O-])OP(=O)([O-])O
Reaction SMILES (left to right): CC(C)=CCC/C(C)=C/CC/C(C)=C/CC/C(C)=C/COP(=O)([O-])OP(=O)([O-])[O-]>>[H][C@@]12C[C@@]3(C)CCC(C(C)C)=C3CC[C@@]1(C)CCCC2=C.O=P([O-])([O-])OP(=O)([O-])O
Status: approved, chemically balanced.
Cross-references: MetaCyc RXN-24148; KEGG R13229

Enzymes curated in Swiss-Prot (1 proteins, 1 organisms):
- Colletotrichum gloeosporioides (Anthracnose fungus) (Glomerella cingulata): CgDS, Dolasta-1(15),8-diene synthase (P9WEV7; physiological direction left-to-right; experimental; PMID:30277637)

Literature: PMID:30277637
